Tmod2 (MGI:MGI:1355335)
Organism: Mus musculus
Type: Gene Ontology causal activity model

Annotated activities:
- Tmod2 acts causally upstream of or within learning or memory [mutant phenotype: PMID 12799133]
- Tmod2 acts causally upstream of or within positive regulation of G protein-coupled receptor signaling pathway [mutant phenotype: PMID 12799133]
- Tmod2 acts causally upstream of or within neuron-neuron synaptic transmission [mutant phenotype: PMID 12799133]
- Tmod2 has tropomyosin binding [sequence orthology: GO_REF:0000008]